Epigenetic Regulation and Nonepigenetic Mechanisms of Ferroptosis Drive Emerging Nanotherapeutics in Tumor
Epigenetic Regulation and Nonepigenetic Mechanisms of Ferroptosis Drive Emerging Nanotherapeutics in Tumor. Yue Cheng, et al. Oxid Med Cell Longev. 2021;2021:8854790. PMC7864727, F1

This figure summarizes the regulatory core of ferroptosis: (1) amino acid metabolism, including the XC−/GSH/GPX4 pathway; (2) mitochondrial mechanism, the FSP1-CoQ10-NAD(P) H pathway; (3) iron metabolism, including HSPB1-TFR1, the NCOA4 pathway, and the DMT1 pathway; (4) lipid metabolism, ACSL4, and LPCAT3; (5) glucose metabolism, DPP4-NOX1 complex; (6) P53-mediated metabolism, including the P53-SAT1-ALOX15 pathway and the P53-SLC7A11-GSH pathway. TFR1: transferrin receptor 1; NCOA4: nuclear receptor coactivator 4; STEAP3: six transmembrane epithelial antigen of the prostate 3; DMT1: divalent metal transporter 1; HSPB1: heat shock protein beta-1; FPN: ferroportin; LIP: labile iron pool; ACSL4: acyl-CoA synthetase long-chain family member 4; AA: arachidonoyl; NADPH: nicotinamide adenine dinucleotide phosphate; CoQ10: coenzyme Q10; VDAC: voltage-dependent anion channel; FSP1: ferroptosis suppressor protein 1; PS: phosphatidylserine; PE: phosphatidylethanolamine; L-ROS: lipid reactive oxygen species; Cys: cysteine; Glu: glutamate; Gly: glycine; GSH: glutathione; GPX4: glutathione peroxidase 4; GSSG: oxidized glutathione; ACSL4: acyl-CoA synthetase long-chain family member 4; ALOX: arachidonate lipoxygenase; AA: arachidonoyl; AdA: adrenoyl; ABCB6: ATP-binding cassette subfamily B member 6; ATG5: autophagy-related 5; ATG7: autophagy-related 7; CoQ10: coenzyme Q10; Cys: cysteine; system Xc-: cysteine/glutamate transporter receptor; GSR: glutathione-disulfide reductase; SAT1: spermidine/spermine N1-acetyltransferase 1.

Automatic matches of the figure's words to Homo sapiens gene names (unchecked): FES, NOX1, DPP4, NCOA4, STEAP3, HSPB1, ACSL4
